4-hydroxybenzoate--CoA ligase
Rhea reaction RHEA:23116

Enzyme classification: EC 6.2.1.27, 4-hydroxybenzoate--CoA ligase
Equation: 4-hydroxybenzoate + ATP + CoA = 4-hydroxybenzoyl-CoA + AMP + diphosphate
Left side:
- 4-hydroxybenzoate: CHEBI:17879; formula C7H5O3, charge -1; SMILES O=C([O-])c1ccc(O)cc1
- ATP [ATP(4−)]: CHEBI:30616; formula C10H12N5O13P3, charge -4; SMILES Nc1ncnc2c1ncn2[C@@H]1O[C@H](COP(=O)([O-])OP(=O)([O-])OP(=O)([O-])[O-])[C@@H](O)[C@H]1O
- CoA [coenzyme A(4−)]: CHEBI:57287; formula C21H32N7O16P3S, charge -4; SMILES CC(C)(COP(=O)([O-])OP(=O)([O-])OC[C@H]1O[C@@H](n2cnc3c(N)ncnc32)[C@H](O)[C@@H]1OP(=O)([O-])[O-])[C@@H](O)C(=O)NCCC(=O)NCCS
Right side:
- 4-hydroxybenzoyl-CoA [4-hydroxybenzoyl-CoA(4−)]: CHEBI:57356; formula C28H36N7O18P3S, charge -4; SMILES CC(C)(COP(=O)([O-])OP(=O)([O-])OC[C@H]1O[C@@H](n2cnc3c(N)ncnc32)[C@H](O)[C@@H]1OP(=O)([O-])[O-])[C@@H](O)C(=O)NCCC(=O)NCCSC(=O)c1ccc(O)cc1
- AMP [adenosine 5'-monophosphate(2−)]: CHEBI:456215; formula C10H12N5O7P, charge -2; SMILES Nc1ncnc2c1ncn2[C@@H]1O[C@H](COP(=O)([O-])[O-])[C@@H](O)[C@H]1O
- diphosphate [diphosphate(3−)]: CHEBI:33019; formula HO7P2, charge -3; SMILES O=P([O-])([O-])OP(=O)([O-])O
Reaction SMILES (left to right): O=C([O-])C1=CC=C(O)C=C1.NC1=NC=NC2=C1N=CN2[C@@H]1O[C@H](COP(=O)([O-])OP(=O)([O-])OP(=O)([O-])[O-])[C@@H](O)[C@H]1O.CC(C)(COP(=O)([O-])OP(=O)([O-])OC[C@H]1O[C@@H](N2C=NC3=C2N=CN=C3N)[C@H](O)[C@@H]1OP(=O)([O-])[O-])[C@@H](O)C(=O)NCCC(=O)NCCS>>CC(C)(COP(=O)([O-])OP(=O)([O-])OC[C@H]1O[C@@H](N2C=NC3=C2N=CN=C3N)[C@H](O)[C@@H]1OP(=O)([O-])[O-])[C@@H](O)C(=O)NCCC(=O)NCCSC(=O)C1=CC=C(O)C=C1.NC1=NC=NC2=C1N=CN2[C@@H]1O[C@H](COP(=O)([O-])[O-])[C@@H](O)[C@H]1O.O=P([O-])([O-])OP(=O)([O-])O
Status: approved, chemically balanced.
Gene Ontology function: GO:0018859 4-hydroxybenzoate-CoA ligase activity
Cross-references: MetaCyc 4-HYDROXYBENZOATE--COA-LIGASE-RXN; KEGG R01300
Specific form of: a carboxylate + ATP + CoA = an acyl-CoA + AMP + diphosphate (RHEA:24336)

Enzymes curated in Swiss-Prot (4 proteins, 4 organisms):
- Arabidopsis thaliana (Mouse-ear cress): 4CLL6, 4-coumarate--CoA ligase-like 6 (Q84P24; physiological direction left-to-right; experimental; PMID:24838974)
- Aromatoleum sp. (strain CIB) (Azoarcus sp. (strain CIB)): hbdA, 3-hydroxybenzoate--CoA ligase (P0DXG4; experimental; PMID:39216330)
- Rhodopseudomonas palustris (strain ATCC BAA-98 / CGA009): hbaA, 4-hydroxybenzoate--CoA/benzoate--CoA ligase (Q53005; experimental; PMID:8300518)
- Thauera aromatica: hcl, 3-hydroxybenzoate--CoA/4-hydroxybenzoate--CoA ligase (Q9AJS8; experimental; PMID:11208796)

Literature: PMID:9683649, PMID:2914844, PMID:8477728, PMID:8300518
